Complex: ILK-PINCH-Parvin complex, LIMS2-PARVB variant
Organism: Homo sapiens
Complex Portal accession: CPX-10314
Also called: IPP complex

Assembles at sites of focal adhesion where it controls bidirectional signaling between the extracellular matrix and intracellular compartment. The complex triggers F-actin filament bundling thus generating force/mechanical signals which promote cytoskeleton reassembly and cell adhesion.

Properties: ILK triggers F-actin filament bundling via two loosely-conserved WASP-Homology-2 actin-binding motifs, one from LIMS2 and the other from PARVB.

Gene Ontology: focal adhesion (GO:0005925); actin filament bundle assembly (GO:0051017); actin filament network formation (GO:0051639); actin binding (GO:0003779)

Components:
ILK (Scaffold protein ILK, UniProt Q13418)
LIMS2 (LIM and senescent cell antigen-like-containing domain protein 2, UniProt Q7Z4I7)
PARVB (Beta-parvin, UniProt Q9HBI1)

Reactome: R-HSA-432932
Evidence: biological system reconstruction evidence based on paralogy evidence used in manual assertion (ECO:0005546)
References: PMID 19074270, PMID 30367047, PMID 35089438